N-Acetyl-D-galactosaminyl-N-acetyl-D-galactosaminyl-1,3-D-galactosyl-1,4-D-galactosyl-1,4-D-glucosylceramide
KEGG compound C04925
Also called: Forssman hapten; GalNAc-alpha1->3GalNAc-beta1->3Gal-alpha1->4Gal-beta1->4Glc-beta1->1'Cer; GalNAc-alpha1->3GalNAc-beta1->3Gal-alpha1->4LacCer

[Properties]
Formula: C53H92N3O28R

[Reactions]
UDP-N-acetyl-D-galactosamine + Globoside <=> UDP + N-Acetyl-D-galactosaminyl-N-acetyl-D-galactosaminyl-1,3-D-galactosyl-1,4-D-galactosyl-1,4-D-glucosylceramide (R04182, EC 2.4.1.88)
Globoside + N-Acetyl-D-galactosamine <=> N-Acetyl-D-galactosaminyl-N-acetyl-D-galactosaminyl-1,3-D-galactosyl-1,4-D-galactosyl-1,4-D-glucosylceramide + H2O (R04183, EC 3.2.1.49)

[Pathways]
Glycosphingolipid biosynthesis - globo and isoglobo series (map00603)
Metabolic pathways (map01100)

[Networks]
Blood group carbohydrate antigen biosynthesis (nt06035)

[Comment]
Generic compound in reaction hierarchy
Same as: G00095

[Cross-references]
PubChem: 7471
ChEBI: 18056
